Organism: Homo sapiens
EC: 1.-.-.-
Location: Cell membrane; Secreted; extracellular space
General function: Involved in nucleotide binding
Specific function: May be involved in cell growth. Probably acts as a terminal oxidase of plasma electron transport from cytosolic NAD(P)H via hydroquinones to acceptors at the cell surface. Hydroquinone oxidase activity alternates with a protein disulfide- thiol interchange/oxidoreductase activity which may control physical membrane displacements associated with vesicle budding or cell enlargement. The activities oscillate with a period length of 22 minutes and play a role in control of the ultradian cellular biological clock
Domains: RRM_1 (PF00076)

## Associated metabolites
Copper; NAD

## Gene Ontology
Function: nucleotide binding; nucleic acid binding; binding

## References
PMID 14702039, PMID 15489334, PMID 15772651, PMID 11888291, PMID 11437345, PMID 8150545, PMID 9046026, PMID 9932650, PMID 10354495, PMID 11412089, PMID 11488599, PMID 11941450, PMID 12356293

Protein: Ecto-NOX disulfide-thiol exchanger 2 (gene ENOX2, UniProt Q16206, HMDBP01690); also called APK1 antigen, Cytosolic ovarian carcinoma antigen 1, Hydroquinone [NADH] oxidase, Protein disulfide-thiol oxidoreductase, Tumor-associated hydroquinone oxidase, tNOX